MNXR181742: aldehyde dehydrogenase [NAD(P)+]

Reaction: NADH + (11Z)-eicosenoate = dehydroabietadienal + NAD(+) + H2O
Not balanced or not checked.
Compounds:
- NADH (MNXM10; chebi:57945), C21H27N7O14P2, charge -2, SMILES NC(=O)C1=CN([C@@H]2O[C@H](COP(=O)([O-])OP(=O)([O-])OC[C@H]3O[C@@H](N4C=NC5=C4N=CN=C5N)[C@H](O)[C@@H]3O)[C@@H](O)[C@H]2O)C=CC1
- (11Z)-eicosenoate (MNXM1107952; chebi:32426), C20H37O2, charge -1, SMILES CCCCCCCC/C=C\CCCCCCCCCC(=O)[O-]
- dehydroabietadienal (MNXM734770; metacycM:CPD-8724), C20H28O, charge 0, SMILES CC(C)C1=CC=C2C(=C1)CCC1[C@](C)(C=O)CCC[C@]21C
- NAD(+) (MNXM8; chebi:57540), C21H26N7O14P2, charge -1, SMILES NC(=O)C1=CC=C[N+]([C@@H]2O[C@H](COP(=O)([O-])OP(=O)([O-])OC[C@H]3O[C@@H](N4C=NC5=C4N=CN=C5N)[C@H](O)[C@@H]3O)[C@@H](O)[C@H]2O)=C1
- H2O (WATER; mnx:WATER), H2O, charge 0, SMILES [H]O[H]
EC numbers: 1.2.1.5 (aldehyde dehydrogenase [NAD(P)(+)])

The same reaction in each source database:
- ModelSEED rxn36425 (aldehyde dehydrogenase [NAD(P)+]; ALDEHYDE-DEHYDROGENASE-NADORNOP+-RXN.c.metaexp.CPD-12189_CPD-8724_NAD_NADH; ALDH; aldehyde:NAD(P)+ oxidoreductase): H2O + NAD + 8 H+ + dehydroabietadienal = NADH + Icosenoic acid
